Reaction: 3 H(+) + 2 NADPH + 2-nitrobenzoate = 2-hydroxylaminobenzoic acid + 2 NADP(+) + H2O
Mass and charge balanced.
Compounds:
- H(+) (MNXM1; mnx:PROTON), H, charge 1, SMILES [H+]
- NADPH (MNXM738702; chebi:57783), C21H26N7O17P3, charge -4, SMILES NC(=O)C1=CN([C@@H]2O[C@H](COP(=O)([O-])OP(=O)([O-])OC[C@H]3O[C@@H](N4C=NC5=C4N=CN=C5N)[C@H](OP(=O)([O-])[O-])[C@@H]3O)[C@@H](O)[C@H]2O)C=CC1
- 2-nitrobenzoate (MNXM8070; chebi:25619), C7H4NO4, charge -1, SMILES O=C([O-])C1=CC=CC=C1[N+](=O)[O-]
- 2-hydroxylaminobenzoic acid (MNXM3814; chebi:25618), C7H7NO3, charge 0, SMILES O=C(O)C1=C(NO)C=CC=C1
- NADP(+) (MNXM5; chebi:58349), C21H25N7O17P3, charge -3, SMILES NC(=O)C1=CC=C[N+]([C@@H]2O[C@H](COP(=O)([O-])OP(=O)([O-])OC[C@H]3O[C@@H](N4C=NC5=C4N=CN=C5N)[C@H](OP(=O)([O-])[O-])[C@@H]3O)[C@@H](O)[C@H]2O)=C1
- H2O (WATER; mnx:WATER), H2O, charge 0, SMILES [H]O[H]

The same reaction in each source database:
- KEGG: o-Nitrobenzoate + 2 NADPH + 2 H+ <=> o-Hydroxylaminobenzoate + 2 NADP+ + H2O
- MetaCyc: 2 H+ + 2-nitrobenzoate + 2 NADPH => 2-hydroxylaminobenzoate + 2 NADP+ + H2O
- ModelSEED: 2 NADPH + 2 H+ + o-Nitrobenzoate = H2O + 2 NADP + o-Hydroxylaminobenzoate

Names: R07727
EC numbers: 1.7.1.-
Source identifiers: KEGG R07727, MetaCyc RXN-8847, ModelSEED rxn07541
MetaNetX MNXR111320
